EC 3.4.22.28: picornain 3C (BRENDA) (part 7 of 7)
Reaction: Selective cleavage of Gln-/-Gly bond in the poliovirus polyprotein. In other picornavirus reactions Glu may be substituted for Gln, and Ser or Thr for Gly

Antoniou, G.; Papakyriacou, I.; Papaneophytou, C. Optimization of soluble expression and purification of recombinant human rhinovirus type-14 3C protease using statistically designed experiments isolation and characterization of the enzyme (2017), Mol. Biotechnol., 59, 407-424 .
Organisms: Rhinovirus B14
Protein: HRV-14
Substrates and products: HRV 3C protease shows high and unique specificity. It recognizes the cleavage site of Leu-Glu-Val-Leu-Phe-Gln-Gly-Pro and cleaves between glutamine and glycine
Temperature optimum: 4-25 °C (purified recombinant GST-tagged HRV 3C protease is active at both 4°C and 25°C in a variety of buffers)
Cloning: recombinant expression of soluble GST-tagged enzyme in Escherichia coli strain BL21(DE3), optimization of the expression using response surface methodology
Purification: recombinant soluble GST-tagged enzyme by glutathione affinity chromatography from Escherichia coli strain BL21(DE3), method optimization for large-scale purification
Application: molecular biology (human rhinovirus (HRV) 3C protease is widely used in recombinant protein production for various applications such as biochemical characterization and structural biology projects to separate recombinant fusion proteins from their affinity tags in order to prevent interference between these tags and the target proteins)
Names used: 3C protease; HRV 3C protease; HRV type-14 3C protease; human rhinovirus type-14 3C protease

Yang, J.; Leen, E.N.; Maree, F.F.; Curry, S. Crystal structure of the 3C protease from Southern african territories type 2 foot-and-mouth disease virus (2016), PeerJ, 4, e1964 .
Organisms: Foot-and-mouth disease virus SAT 1, Foot-and-mouth disease virus SAT 2
Protein: Q1EFA8, Q91CA5 (Q1EFA8: FMDV SAT1/NIG/5/81, a Southern African territories type 1 serotype; Q91CA5: FMDV SAT1/UGA/1/97, a Southern African territories type 1 serotype) [Foot-and-mouth disease virus SAT 1]; Q1EF85, Q719N0 (Q1EF85: FMDV SAT2/GHA/8/91, a Southern African territories type 2 serotype; Q719N0: FMDV SAT2/ZIM/7/83, a Southern African territories type 2 serotype) [Foot-and-mouth disease virus SAT 2]
Function: evolution (viruses belonging to the SAT serotypes display appreciably greater genomic and antigenic variation in their capsid proteins compared to Asia1 serotype A and O viruses, possibly due to their long term maintenance within African buffalo (Syncerus caffer). In common with other members of the picornavirus family, FMDV has a singlestranded, positive-sense RNA genome) [Foot-and-mouth disease virus SAT 2, Foot-and-mouth disease virus SAT 1]
Variants: K110T/K111Y (site-directed mutagenesis, the mutant produces significantly larger void peaks during purification by gel filtration chromatography than the wild-type) [Foot-and-mouth disease virus SAT 2]; K110Y/K111T (site-directed mutagenesis, the mutant appears almost entirely aggregated under the conditions used, no useable crystals are obtained) [Foot-and-mouth disease virus SAT 2]; K51A/K54Y (site-directed mutagenesis, the K51A/K54Y mutant gives protein that is as soluble as wild-type) [Foot-and-mouth disease virus SAT 2]; K51T/K54S (site-directed mutagenesis, the mutant produces significantly larger void peaks during purification by gel filtration chromatography than the wild-type) [Foot-and-mouth disease virus SAT 2]; yes (recombinant detagged SAT1/U-g3Cpro(1-208), sitting drop vapour diffusion method, mixing of 100 nl of protein solution with 100 nl of reservoir solution, crystallization from mother liquor containing 15% w/v PEG 8000, 0.09 M Na-cacodylate pH 7.0, 0.27 M Ca-acetate, 0.01 M Tris, pH 8.5, and 0.08 M Na thiocyanate, supplemented with 20% v/v glycerol, no crystals are obtained) [Foot-and-mouth disease virus SAT 1]
Crystal structure: recombinant detagged SAT1/N-g3Cpro(1-208), sitting drop vapour diffusion method, mixing of 100 nl of protein solution with 100 nl of reservoir solution, crystallization from mother liquor containing 15% w/v PEG 8000, 0.09 M Na-cacodylate pH 7.0, 0.27 M Ca-acetate, 0.01 M Tris, pH 8.5, and 0.08 M Na-thiocyanate, supplemented with 20% v/v glycerol, no crystals are obtained [Foot-and-mouth disease virus SAT 1]; recombinant detagged SAT2/G-g3Cpro(1-208), sitting drop vapour diffusion method, mixing of 100 nl of protein solution with 100 nl of reservoir solution, crystallization from mother liquor containing 15% w/v PEG 8000, 0.09 M Na-cacodylate pH 7.0, 0.27 M Ca-acetate, 0.01 M Tris, pH 8.5, and 0.08 M Na-thiocyanate, supplemented with 20% v/v glycerol, X-ray diffraction structure determination and analysis at 3.2 A resolution [Foot-and-mouth disease virus SAT 2]; recombinant detagged SAT2/Zg3Cpro(1-208), sitting drop vapour diffusion method, mixing of 100 nl of protein solution with 100 nl of reservoir solution, crystallization from mother liquor containing 15% w/v PEG-8000, 0.09 M Na-cacodylate pH 7.0, 0.27 M Ca-acetate, 0.01 M Tris, pH 8.5, and 0.08 M Na-thiocyanate, supplemented with 20% v/v glycerol, no crystals are obtained [Foot-and-mouth disease virus SAT 2]
Cloning: SAT1/NIG/5/81 genotype enzyme, DNA and amino acid sequence determination and analysis, recombinant expression of N-terminally His-tagged enzyme in Escherichia coli strain BL21(DE3) pLysS [Foot-and-mouth disease virus SAT 1]; SAT1/UGA/1/97 genotype enzyme, DNA and amino acid sequence determination and analysis, recombinant expression of N-terminally His-tagged enzyme in Escherichia coli strain BL21(DE3) pLysS [Foot-and-mouth disease virus SAT 1]; SAT2/GHA/8/91 genotype enzyme, DNA and amino acid sequence determination and analysis, recombinant expression of N-terminally His-tagged enzyme in Escherichia coli strain BL21(DE3) pLysS [Foot-and-mouth disease virus SAT 2]; SAT2/ZIM/7/83 genotype enzyme, DNA and amino acid sequence determination and analysis, recombinant expression of N-terminally His-tagged enzyme in Escherichia coli strain BL21(DE3) pLysS [Foot-and-mouth disease virus SAT 2]
Purification: recombinant His-tagged enzyme from Escherichia coli strain BL21(DE3) pLysS lysed cells by protamin treatment, metal affinity chromatography, thrombin treatment for tag cleavage, and dialysis followed by gel filtration [Foot-and-mouth disease virus SAT 2, Foot-and-mouth disease virus SAT 1]
Names used: 3C protease [Foot-and-mouth disease virus SAT 2, Foot-and-mouth disease virus SAT 1]; 3Cpro [Foot-and-mouth disease virus SAT 2, Foot-and-mouth disease virus SAT 1]; SAT-type 3C protease [Foot-and-mouth disease virus SAT 2]

Ullah, R.; Shah, M.A.; Tufail, S.; Ismat, F.; Imran, M.; Iqbal, M.; Mirza, O.; Rhaman, M. Activity of the human rhinovirus 3C protease studied in various buffers, additives and detergents solutions for recombinant protein production (2016), PLoS ONE, 11, e0153436 .
Organisms: Human rhinovirus sp.
Protein: HRV
Inhibitors (-): HRV 3C protease activity is completely abolished in the presence of eight detergents (C-HEGA1-10, C-HEGA1-9, HEGA1-8, CYMAL1-2, n-decyl-N,N-dimethylglycine, MEGA-8, FOS-choline1-8 and ANAPOE1-20)
Function: analysis of effect of elution buffers used for common affinity based purifications, salt ions, stability/solubility and reducing agents, and detergents on the activity of the heterologously overexpressed human rhinovirus 3C protease using three different fusion proteins at 4°C, overview. The enzyme activity is insensitive to most of the experimental conditions tested. Optimization of cleavage conditions for HRV 3C and TEV protease
pH optimum: 7.5
Temperature optimum: 25 °C
Stability: HRV 3C protease activity is completely abolished in the presence of eight detergents: C-HEGA1-10, C-HEGA1-9, HEGA1-8, CYMAL1-2, n-decyl-N,N-dimethylglycine, MEGA-8, FOS-choline1-8 and ANAPOE1-20
Cloning: recombinant overexpression of 3C protease, containing a His8-tag, an extended linker (MSTLESSGAASG), maltose binding protein (MBP), and a TEV protease cleavable site upstream from the multiple cloning site, in Escherichia coli strains Rosetta 2 (DE3) or BL21(DE3)
Names used: HRV 3C protease; Human rhinovirus 3C protease

Croft, S.N.; Walker, E.J.; Ghildyal, R. Human rhinovirus 3C protease cleaves RIPK1, concurrent with caspase 8 activation (2018), Sci. Rep., 8, 1569 .
Organisms: rhinovirus A16
Protein: Q82122 (HRV-16)
Natural substrates and products: receptor-interacting protein kinase-1 + H2O -> ? (i.e. RIPK1)
Substrates and products: the accessibility of the HRV 3C cleavage site within RIPK1 in-vitro is probably increased by concurrent cleavage of RIPK1 through caspase-8. Prior to cleavage of RIPK1 by caspase 8 does not abrogate 3C protease-mediated cleavage in vitro; receptor-interacting protein kinase-1 + H2O -> ? (i.e. RIPK1, HRV 3C protease cleaves RIPK1 to produce a 23 kDa cleavage product)
Activators (+): the accessibility of the HRV 3C cleavage site within RIPK1 in-vitro is probably increased by concurrent cleavage of RIPK1 through caspase-8
Inhibitors (-): rupintrivir (the activity of HRV16 3C protease is clearly inhibited by Rupintrivir treatment as viral polyprotein (P1) processing is downregulated)
Function: physiological function (3C protease is responsible for the cleavage of P1 to derive virus capsid proteins (VP1-4). HRV16 3C protease cleaves a key intermediate in extrinsic apoptosis. Receptor-interacting protein kinase-1 (RIPK1), an extrinsic apoptosis adaptor protein, is cleaved by caspase 8 during chemical induction of apoptosis. RIPK1 is cleaved in HRV infection albeit at a different site. Caspase 8 activation, which is associated with extrinsic apoptosis, is concurrent with HRV 3C protease-mediated cleavage of RIPK1, and potentially increases the accessibility of the HRV 3C cleavage site within RIPK1 in-vitro. The caspase 8-mediated RIPK1 cleavage product has a proapoptotic function, and further cleavage of this pro-apoptotic cleavage product by HRV 3C may provide a mechanism by which HRV limits apoptosis. HRV16 infection alters ActoD induced cell death)
Source tissue: HRV16 3C protease cleaves RIPK1 in human host lung alveolar cells
Variants: subconfluent layers of A549 cells are transfected with GFP-tagged active 3C protease (GFP-3C) or an inactive mutant of 3C (GFP-3Cinac). Cleavage of a known target of 3C, PABP, is used to confirm activity of the 3C protease. RIPK1 cleavage product is detected in the GFP-3C expressing sample, but not in the GFP-3Cinac or untransfected samples. GFP-3Cinac is expressed to higher levels than GFP-3C, but PABP is cleaved only in the GFP-3C transfected sample
Names used: HRV16 3C protease; Human rhinovirus 3C protease

Sun, D.; Wang, M.; Wen, X.; Mao, S.; Cheng, A.; Jia, R.; Yang, Q.; Wu, Y.; Zhu, D.; Chen, S.; Liu, M.; Zhao, X.; Zhang, S.; Chen, X.; Liu, Y.; Yu, Y.; Zhang, L. Biochemical characterization of recombinant Avihepatovirus 3C protease and its localization (2019), Virol. J., 16, 54 .
Organisms: Avihepatovirus A
Protein: DHAV
Substrates and products: 4-(4-dimethylaminophenylazo)benzoyl-ASFMNQSKVRRFE-5'-[(2-aminoethyl)amino] naphthalene-1-sulfonic acid + H2O -> 4-(4-dimethylaminophenylazo)benzoyl-ASFMNQ + SKVRRFE-5'-[(2-aminoethyl)amino] naphthalene-1-sulfonic acid (the fluorometric substrate is cleaved by the 3C protease at the 2C-3A junction, which is derived from the native protease cleavage site within the DHAV polyprotein); optimization of in vitro cleavage assay method with a fluorogenic peptide substrate derived from the cleavage site of the DHAV polyprotein, overview
Inhibitors (-): rupintrivir (i.e. AG7088)
KM: kinetic analysis for DHAV 3C protease; 0.05078 mM for 4-(4-dimethylaminophenylazo)benzoyl-ASFMNQSKVRRFE-5'-[(2-aminoethyl)amino] naphthalene-1-sulfonic acid (pH 7.0, 37°C, recombinant enzyme)
Function: evolution (evolutionary analysis of the picornaviral 3C protease); predicted protease cleavage sites of the DHAV polyprotein, overview. The 3C position in the polyprotein is determined to be at residues 1614-1794 (181 aa). Its cleavage site is PVFNQ/GKVVS. The DHAV 3C protease possesses a 3C cysteine protease domain and a typical Cys-His-Asp catalytic triad
Localisation: localization of the 3C protease in infected and transfected cells is determined using immunofluorescence and confocal microscopy. The DHAV 3C protease is found in the nucleus during infection. In addition, the DHAV 3C protease can enter into the nucleus without cooperation of viral proteins
Variants: C144A (site-directed mutagenesis, the mutant is localized in the cytoplasm); H38A (site-directed mutagenesis, the mutant is localized in the cytoplasm)
pH optimum: 7
Temperature optimum: 37 °C
Cloning: sequence comparisons and phylogenetic analysis and tree, recombinant expression of His-tagged DHAV 3C protease in Escherichia coli strain BL21, method optimization. Recombinant expression of N-terminally GFP-tagged wild-type enzyme and enzyme mutants in DEF cells with localization in the cytoplasm
Purification: recombinant His-tagged DHAV 3C protease from Escherichia coli strain BL21 by nickel affinity chromatography
Names used: 3C protease; 3Cpro; Avihepatovirus 3C protease; DHAV 3C protease; picornaviral 3C protease

Kristensen, T.; Newman, J.; Guan, S.H.; Tuthill, T.J.; Belsham, G.J. Cleavages at the three junctions within the foot-and-mouth disease virus capsid precursor (P1-2A) by the 3C protease are mutually independent (2018), Virology, 522, 260-270 .
Organisms: Foot-and-mouth disease virus
Protein: FMDV
Natural substrates and products: foot-and-mouth disease virus capsid precursor (P1-2A) + H2O -> foot-and-mouth disease virus protein VP0 + foot-and-mouth disease virus protein VP3 + foot-and-mouth disease virus protein VP1 + foot-and-mouth disease virus protein 2A (cleavages at the three junctions (VP0/VP3, VP3/VP1, and VP1/2A) within the foot-and-mouth disease virus capsid precursor (P1-2A) by the 3C protease are mutually independent)
Substrates and products: the VP2 K217R and VP3 I2P substitutions (near the VP0/VP3 junction of the substrate) strongly reduce the processing at this junction by 3Cpro while the substitution VP2 K217E blocks cleavage. At the VP3/VP1 junction, the substitutions VP3 Q2221P and VP1 T1P each severely inhibit processing at this site. Blocking cleavage at either junction does not prevent processing elsewhere in P1-2A. Processing of the P1-2A precursor in the transient expression assay using BHK cells
Function: malfunction (the VP2 K217R and VP3 I2P substitutions (near the VP0/VP3 junction) strongly reduce the processing at this junction by 3Cpro while the substitution VP2 K217E blocks cleavage. At the VP3/VP1 junction, the substitutions VP3 Q2221P and VP1 T1P each severely inhibit processing at this site. Blocking cleavage at either junction does not prevent processing elsewhere in P1-2A. These modifications are also introduced into full-length FMDV RNA revealing that only wild-type and the VP2 K217R mutant are viable)
Names used: 3C protease

Dial, C.N.; Tate, P.M.; Kicmal, T.M.; Mounce, B.C. Coxsackievirus B3 responds to polyamine depletion via enhancement of 2A and 3C protease activity (2019), Viruses, 11, 403 .
Organisms: Coxsackievirus B3, Coxsackievirus B3 Nancy
Protein: CVB3 [Coxsackievirus B3, Coxsackievirus B3 Nancy]
Activators (+): polyamines facilitate viral protease activity [Coxsackievirus B3]
Function: malfunction (CVB3 mutants, that arise with passage in polyamine-depleted conditions, contain mutations in the 2A protease (EC 3.4.22.29) and 3C protease (EC 3.4.22.28). These mutant proteases confer resistance to polyamine depletion. The 2A and 3C protease mutations also enhance reporter protease activity in polyamine-depleted conditions. The mutations promote cleavage of cellular eIF4G during infection of polyamine-depleted cells) [Coxsackievirus B3]; physiological function (viral proteases play many roles during infection, and picornaviruses encode two distinct proteases: 2A (2Apro) and 3C (3Cpro). The 2A and 3C picornaviral proteases function to cleave both host and viral proteins. 3C protease is responsible for the majority of viral polyprotein cleavage, while 2A facilitates the cleavage between the P1 and P2 protein segments. Polyamines are crucial to protease function during picornavirus infection) [Coxsackievirus B3]
Source tissue: the virus is passaged in Vero cells. Plaque size measurement [Coxsackievirus B3]
Variants: generation of inactive mutant 3C52R through site-directed mutagenesis [Coxsackievirus B3]
pH optimum: 7.4 (in vivo assay at) [Coxsackievirus B3]
Temperature optimum: 37 °C (in vivo assay at) [Coxsackievirus B3]
Names used: 3C protease [Coxsackievirus B3]